Organism: Homo sapiens
EC: 2.7.11.25
General function: Involved in protein kinase activity
Specific function: Activates the JUN N-terminal pathway
Domains: SH3_1 (PF00018), Pkinase_Tyr (PF07714)

Associated metabolites:
Magnesium

Gene Ontology:
Function: atp binding; protein serine/threonine kinase activity; protein kinase activity; adenyl ribonucleotide binding; adenyl nucleotide binding; purine nucleoside binding; nucleoside binding; kinase activity; transferase activity, transferring phosphorus-containing groups; transferase activity; catalytic activity; binding
Process: cellular metabolic process; phosphorus metabolic process; phosphate metabolic process; phosphorylation; metabolic process; protein amino acid phosphorylation

References:
PMID 15489334, PMID 16710414, PMID 18669648, PMID 18691976, PMID 19369195, PMID 19413330, PMID 11347906, PMID 17344846

Protein: Mitogen-activated protein kinase kinase kinase MLK4 (gene MLK4, UniProt Q5TCX8, HMDBP08755); also called Mixed lineage kinase 4